Type: peptide

Targets:
δ receptor [Oprd1] (agonist, full agonist; pKi 9.0; mouse; PMID 8114680)
δ receptor [OPRD1] (agonist, full agonist; pKi 8.3; human; PMID 9686407)
κ receptor [Oprk1] (agonist, full agonist; pKi 6.8; rat; PMID 8234341)
κ receptor [OPRK1] (agonist, partial agonist; pKi 6.3-7.9; human; PMID 9686407, 7624359)
κ receptor [Oprk1] (agonist, partial agonist; pIC50 7.4; mouse; PMID 8393575)
μ receptor [Oprm1] (agonist, full agonist; pKi 9.0; rat; PMID 8114680)

Ligand: β-endorphin